A compound

Properties:
* Formula: C35H62N7O18P3S
* Exact mass: 993.3085
* Mol weight: 993.89

Reactions:
* this compound + NAD+ <=> 3-Oxotetradecanoyl-CoA + NADH (R04739, EC 1.1.1.211, 1.1.1.35)
* this compound <=> trans-Tetradec-2-enoyl-CoA + H2O (R04740, EC 4.2.1.17, 4.2.1.74)

Pathways:
* Fatty acid elongation (map00062)
* Fatty acid degradation (map00071)
* Metabolic pathways (map01100)
* Fatty acid metabolism (map01212)

Modules:
* Fatty acid elongation in mitochondria (M00085)
* beta-Oxidation (M00087)

Classification:
* Lipids > FA  Fatty acyls > FA07 Fatty esters > FA0705 Fatty acyl CoAs

Name of this compound: (S)-3-Hydroxytetradecanoyl-CoA
KEGG compound C05260

Cross-references:
* PubChem: 7647
* ChEBI: 27466
* LIPIDMAPS: LMFA07050257
* J-GLOBAL: J2.755.089D
